Possible Homo sapiens genes, matched automatically to the figure's text: TP53, RELA, CEBPE, NFKBIA, NFKB1, STAT3, SP1, RARA, AGT, INS

Caption: TGFB1-mediated regulatory network via Ingenuity pathway analysis.
Paper: Applying Multivariate Adaptive Splines to Identify Genes With Expressions Varying After Diagnosis in Microarray Experiments. Fenghai Duan, et al. Cancer Inform. 2017;16:1176935117705381. PMC5422340, Figure 4
Pathway figure: TGFB1-mediated regulatory network via Ingenuity pathway analysis
